mgtE-like transporter
KEGG ortholog K07244
